EC 4.2.99.23: tuliposide B-converting enzyme

Class: Lyases (EC 4.-.-.-) > Carbon-oxygen lyases (EC 4.2.-.-) > Other carbon-oxygen lyases (EC 4.2.99.-)
Reaction catalysed:
- 6-tuliposide B = tulipalin B + D-glucose
Rhea reactions: 6-tuliposide B = tulipalin B + D-glucose (RHEA:38655)
Comments:
- The enzyme, characterized from pollen of the plant Tulipa gesneriana (tulip), catalyzes the intramolecular transesterification of 6-tuliposide B to form the antibiotic aglycon tulipalin B as a sole product.
- It does not catalyze the hydrolysis of 6-tuliposide B to form a hydroxy acid.
- The enzyme has marginal activity with 6-tuliposide A. cf. EC 4.2.99.22.

Swiss-Prot proteins (1 in 1 organisms):
- Tulipa gesneriana (Garden tulip): TCEB1 (A0A0H5BMX5)
